A drug

[Properties]
Formula: C6476H10034N1746O2042S42
Exact mass: 146278.3262
Mol weight: 146368.25
Type: Peptide Monoclonal antibody
Sequence: (Heqvy chain) QVQLQQSGPG LVKPSQTLSL TCAISGDSVS SYNAVWNWIR QSPSRGLEWL GRTYYRSGWY NDYAESVKSR ITINPDTSKN QFSLQLNSVT PEDTAVYYCA RSGHITVFGV NVDAFDMWGQ GTMVTVSSAS TKGPSVFPLA PSSKSTSGGT AALGCLVKDY FPEPVTVSWN SGALTSGVHT FPAVLQSSGL YSLSSVVTVP SSSLGTQTYI CNVNHKPSNT KVDKRVEPKS CDKTHTCPPC PAPELLGGPS VFLFPPKPKD TLMISRTPEV TCVVVDVSHE DPEVKFNWYV DGVEVHNAKT KPREEQYNST YRVVSVLTVL HQDWLNGKEY KCKVSNKALP APIEKTISKA KGQPREPQVY TLPPSREEMT KNQVSLTCLV KGFYPSDIAV EWESNGQPEN NYKTTPPVLD SDGSFFLYSK LTVDKSRWQQ GNVFSCSVLH EALHSHYTQK SLSLSPGK (Light chain) DIQMTQSPSS LSASVGDRVT ITCRTSQSLS SYTHWYQQKP GKAPKLLIYA ASSRGSGVPS RFSGSGSGTD FTLTISSLQP EDFATYYCQQ SRTFGQGTKV EIKRTVAAPS VFIFPPSDEQ LKSGTASVVC LLNNFYPREA KVQWKVDNAL QSGNSQESVT EQDSKDSTYS LSSTLTLSKA DYEKHKVYAC EVTHQGLSSP VTKSFNRGEC (Disulfide birdge: H22-H99, H155-H211, H231-L210, H237-H'237, H240-H'240, H272-H332, H378-H436, H'22-L'99, H'155-H'211, H'231-L'210, H'272-H'332, H'378-H'436, L23-L88, L130-L190, L'23-L'88, L'130-L'190)

[Efficacy]
Antiviral

[Targets]
Influenza A virus hemagglutinin

[Pathways of the targets]
Viral genome structure (ko03230)
Virion - Influenza virus (ko03261)
Natural killer cell mediated cytotoxicity (ko04650)
Influenza A (ko05164)

The drug described above: Sonavibart (USAN)
KEGG drug D12894

[Classification]
Antimicrobials > Antivirals > Entry, fusion or uncoating inhibitor > Influenza virus hemagglutinin

[Comment]
Prevention of illness caused by influenza A infection

[Cross-references]
CAS: 2769699-23-0
PubChem: 497621307
